A biochemical reaction

[Equation]
L-Glycol + NAD+ <=> 2-Hydroxycarbonyl compound + NADH + H+

[Compounds]
NAD+ (C00003, C21H28N7O14P2)
NADH (C00004, C21H29N7O14P2)
H+ (C00080, H)
L-Glycol (C01506, C2H5O2R)
2-Hydroxycarbonyl compound (C03667, C2H3O2R)

[Substrate-product pairs]
NAD+ / NADH (RC00001)
L-Glycol / 2-Hydroxycarbonyl compound (RC00103)

This reaction is L-glycol:NAD+ oxidoreductase.
KEGG reaction R03584

[Enzymes]
L-glycol dehydrogenase (EC 1.1.1.185)

[Comment]
NADP+ (see R03585)

[Cross-references]
RHEA: 10331
